MMFT-3 (cpd47973) in ModelSEED biochemistry

formula C32H47NO18, charge 0, mass 733.719; SMILES CO[C@H]1[C@H](O[C@H]2[C@H](O)[C@@H](O)[C@H](Oc3ccc(CC4NC(=O)C(=O)C4(C)C)cc3)O[C@@H]2CO)O[C@H](CO)[C@@H](O[C@@H]2O[C@H](CO)[C@@H](O)[C@H](O)[C@H]2O)[C@@H]1O; InChIKey KNFZOWSAECFQHS-UBEHJNHPSA-N

Synonyms: (beta-D-glucosyl)-(1->4)-(2-O-methyl-beta-D-glucosyl)-(1->4)-(beta-D-glucosyl)-O-mycofactocinone

MetaCyc CPD-22892

Formed in:
- UDP-glucose + MMFT-2 <=> UDP + H+ + MMFT-3 (rxn59022)
Consumed in:
- UDP-glucose + MMFT-3 <=> UDP + H+ + MMFT-4 (rxn59951)